Automatic matches of the figure's words to Homo sapiens gene names (unchecked): TP53, GNRH1, RASA1, WNT4, WNT10A, WNT11, WNT16, WNT3, WNT5A, WNT6, WNT7B, WNT8A, WNT8B, WNT10B, WNT5B, WNT2B, WNT9A, WNT1, WNT9B, WNT3A, WNT2, WNT7A

Caption: Pathway relationship network of TGF-β1 and −2 treatment-related DEGs. The red nodes represent pathways involving upregulated DEGs, and the yellow nodes represent pathways involving both up- and downregulated DEGs. The arrows represent regulatory direction. DEG, differently expressed gene; TGF-β1, transforming growth factor-β1.
Paper: Transcriptional profiling analysis predicts potential biomarkers for glaucoma: HGF, AKR1B10 and AKR1C3. Qiaoli Nie, et al. Exp Ther Med. 2018 Dec;16(6):5103-5111. PMC6257105, F2
Pathway figure: Pathway relationship network of TGFB1 and −2 treatment-related DEGs
